PISD, phosphatidylserine decarboxylase (Homo sapiens)

Lipid-related gene in the LIPID MAPS Proteome Database (LMP006744). Gene ID 23761. UniProt Q9UG56.

Synonyms: DJ858B16; PSD; PSDC; PSSC; dJ858B16.2
Alternate names: phosphatidylserine decarboxylase proenzyme
Map Location: 22q12.2
EC Number: 4.1.1.65
Summary: Phosphatidylserine decarboxylases (PSDs; EC 4.1.1.65) catalyze the formation of phosphatidylethanolamine (PE) by decarboxylation of phosphatidylserine (PS). Type I PSDs, such as PISD, are targeted to the inner mitochondrial membrane by an N-terminal targeting sequence. PISD also contains a conserved LGST motif that functions as an autocatalytic cleavage site where the proenzyme is split into mature alpha and beta subunits (Schuiki and Daum, 2009 [PubMed 19165886]).[supplied by OMIM, Jul 2010]
Catalytic Activity: Phosphatidyl-L-serine = phosphatidylethanolamine + CO(2).
Cofactor: Name=pyruvoyl group; Xref=ChEBI
Pathway: Phospholipid metabolism; phosphatidylethanolamine biosynthesis; phosphatidylethanolamine from CDP-diacylglycerol: step 2/2.
Similarity: Belongs to the phosphatidylserine decarboxylase family.
Subcellular Location: Mitochondrion .
Subunit: Heterodimer.
KEGG pathways: Glycerophospholipid metabolism
Reactome pathways: Glycerophospholipid biosynthesis; Synthesis of PE
GO function: phosphatidylserine decarboxylase activity (IEA)
GO process: glycerophospholipid biosynthetic process (TAS); phosphatidylethanolamine biosynthetic process (TAS); phospholipid metabolic process (TAS); small molecule metabolic process (TAS)
GO component: mitochondrion (IEA); nucleus (IDA)
Domains: Phosphatidylserine decarboxylase-related